MNXR110819: 5,6-EET hydrolase

Reaction: H(+) + 5,6-epoxy-(8Z,11Z,14Z)-eicosatrienoate + H2O = 5,6-DHET
Mass and charge balanced.
Compounds:
- H(+) (MNXM1; mnx:PROTON), H, charge 1, SMILES [H+]
- 5,6-epoxy-(8Z,11Z,14Z)-eicosatrienoate (MNXM6120; chebi:131992), C20H31O3, charge -1, SMILES CCCCC/C=C\C/C=C\C/C=C\CC1OC1CCCC(=O)[O-]
- H2O (WATER; mnx:WATER), H2O, charge 0, SMILES [H]O[H]
- 5,6-DHET (MNXM8159; chebi:63974), C20H34O4, charge 0, SMILES CCCCC/C=C\C/C=C\C/C=C\CC(O)C(O)CCCC(=O)O
EC numbers: 3.3.2.10 (soluble epoxide hydrolase)

The same reaction in each source database:
- KEGG R07111 (5,6-EET hydrolase): 5,6-EET + H2O <=> 5,6-DHET
- MetaCyc RXN-23422: 5,6-EET + H2O => 5,6-DiHETrE
- ModelSEED rxn04914 (5,6-EET hydrolase; R07111): H2O + 5,6-EET = 5,6-DHET
- VMH HMR_0945: Water + 5,6-EET => 5,6-Dihydroxy-8Z,11Z,14Z-Eicosatrienoic Acid
